Pathway figure: Graphical overview of the Canonical Pathway analysis
Paper: Copy number variants and selective sweeps in natural populations of the house mouse (Mus musculus domesticus). Jarosław Bryk, et al. Front Genet. 2014;5:153. PMC4042557, F4
Text mining of the figure suggests these Homo sapiens genes: BDNF, TAC1, SRC, ELK1

Caption: Graphical overview of the Canonical Pathway analysis. This image was generated by Canonical Pathways analysis and shows genes that belong to the category of neuropathic pain signaling in dorsal horn neurons. Nodes in gray and purple depict genes from the CGH array submitted for the analysis: in gray, genes without CNVs and in purple, genes with CNVs. Solid lines around a node depict a kinase and dashed lines depict an ion transporter. Double lines indicate complex of several subunits.
